Pathway figure: Role of MKP-2 in AEC survival
Paper: Angiotensin-(1–7)/mas inhibits apoptosis in alveolar epithelial cells through upregulation of MAP kinase phosphatase-2. Indiwari Gopallawa, et al. Am J Physiol Lung Cell Mol Physiol. 2016 Feb 1;310(3):L240-L248. PMC4888557, F9

Caption: Role of MKP-2 in AEC survival. Earlier work demonstrated blockade of ANG II/angiotensin type 1 receptor (AT1R)-induced p-JNK and apoptosis by the ANG-(1–7)/mas pathway (). ACE-2 limits the accumulation of ANG II by degrading the octapeptide ANG II to the heptapeptide ANG-(1–7). In the current study, the data support that ANG-(1–7) upregulates MKP-2 through mas receptor, sustaining low p-JNK levels to promote AEC survival. Blockade or knock down of mas by the receptor antagonist A779 or antisense oligonucleotides prevented the induction of MKP-2 by ANG-(1–7). The intermediate signaling mechanism(s) by which ANG-(1–7)/mas activates MKP-2 are currently unknown (??).
